POLE mutation
KEGG variant 5426v1, Homo sapiens
Type: Loss of function
Gene: POLE  DNA polymerase epsilon catalytic subunit A

Variations:
  mutations; OmimVar: 174762

Networks:
  Mismatch repair (nt06503)
  Base excision repair (nt06504)
  DNA replication (nt06509)

Diseases:
  IMAGE-I syndrome (H02369)
  FILS syndrome (H02370)
  Polymerase proofreading-associated polyposis (H02568)

References:
  Thiffault I et al. A patient with polymerase E1 deficiency (POLE1): clinical features and overlap with DNA breakage/instability syndromes. BMC Med Genet 16:31 (2015) doi:10.1186/s12881-015-0177-y
  Logan CV et al. DNA Polymerase Epsilon Deficiency Causes IMAGe Syndrome with Variable Immunodeficiency. Am J Hum Genet 103:1038-1044 (2018) doi:10.1016/j.ajhg.2018.10.024
  Elsayed FA et al. Germline variants in POLE are associated with early onset mismatch repair deficient colorectal cancer. Eur J Hum Genet 23:1080-4 (2015) doi:10.1038/ejhg.2014.242
